Pathway figure: Prolyl hydroxylase domain enzymes: important regulators of cancer metabolism.
Paper: Prolyl hydroxylase domain enzymes: important regulators of cancer metabolism. Ming Yang, et al. Hypoxia (Auckl). 2014;2:127-142. PMC5045062, F2
Candidate Homo sapiens genes, from OCR of the figure and alias matching: GBE1, GYS1, PGM1, HK2, ALDOA, TG, PHGDH, PGAM1, LDHA, PDK1, ACLY, ACO1, ACO2, IDH2, IDH1

Caption: HIF-dependent regulation of metabolism.Note: HIF1 promotes anaerobic metabolism by upregulating, glycolytic enzymes and glucose transporters to increase flux through the glycolytic pathway; LDHA and MCT4 to facilitate lactate secretion; PDK1 and other PDH kinase isoforms to phosphorylate and inactivate PDH; BNIP3 to trigger mitochondrial autophagy. HIF1 and HIF2 also promote glycogen and lipid synthesis by directly or indirectly activating genes involved in the glycogenesis and lipogenesis pathways. Further, HIFs can stimulate the reductive carboxylation of glutamine to generate citrate, providing fuels to lipid synthesis. In addition, HIF-dependent upregulation of PKM2 fine-tunes glycolytic rate to support both energy production and provide intermediates as building blocks for biosynthetic pathways. Red rectangles indicate proteins that are products of HIF1 target genes.Abbreviations: 2-PG, 2-phosphoglycerate; 3-PG, 3-phosphoglycerate; 6PGD, 6-phosphogluconate dehydrogenase; α-KG, α-ketoglutarate; Acetyl-CoA, acetyl coenzyme A; ACLY, ATP citrate lyase; ACO1/2, aconitase 1/2; ALDOA, aldolase A; BNIP3, BCL2/adenovirus E1B 19 kDa protein-interacting protein 3; CoA, coenzyme A; DHAP, dihydroxyacetone phosphate; F-1,6-P, fructose 1,6-bisphosphate; F-6-P, fructose 6-phosphate; GA-3-P, glyceraldehyde 3-phosphate; GBE1, 1,4-α glucan branching enzyme; GLUT1, glucose transporter 1; G-1-P, glucose 1-phosphate; G-6-P, glucose 6-phosphate; GYS1, glycogen synthase 1; HIF, hypoxia-inducible factor; HK2, hexokinase 2; IDH1/2, isocitrate dehydrogenase 1/2; LDHA, lactate dehydrogenase; MCT4, monocarboxylate transporter 4; OAA, oxaloacetate; P, phosphorylation; PDH, pyruvate dehydrogenase; PDK-1, pyruvate dehydrogenase kinase-1; PEP, phosphoenolpyruvate; PFK-1, 6-phosphofructo-1-kinase; PGAM1, phosphoglycerate mutase-1; PGM1, phosphoglucomutase1; PHGDH, phosphoglycerate dehydrogenase; PKM2, pyruvate kinase isozymes M2; R-5-P, ribose 5-phosphate; TCA, tricarboxylic acid; TG, triacylglycerol; UDP-glucose, uridine diphosphate glucose.
